MRS1 (SGD:S000001460)
Organism: Saccharomyces cerevisiae S288C
Type: Gene Ontology causal activity model

Annotated activities:
- MRS1 has RNA binding [direct assay: PMID 11773622]
- MRS1 acts in Group I intron splicing [direct assay: PMID 11773622]
- MRS1 acts in mitochondrial RNA processing [mutant phenotype: PMID 2443348]
Other statements:
- MRS1 (located in mitochondrion) [high throughput direct assay: PMID 14576278]
- MRS1 (part of ribonucleoprotein complex) [direct assay: PMID 12924947]